MIR642A (Homo sapiens): relations recorded in Comparative Toxicogenomics Database

MIR642A is affected by Carbon [PMID 26068961]; benzo[a]pyrene [PMID 27901495]; beryllium sulfate [PMID 33197057]; decabromodiphenyl ether [PMID 34166751]; methamidophos [PMID 30602960]; sodium arsenite [PMID 34032870]; toluene [PMID 28245982].